Type: small molecule
Organism: Homo sapiens

Curated causal relations that act on it:
IMPDH1 (Inosine-5'-monophosphate dehydrogenase 1) up-regulates the quantity of [this small molecule] by chemical modification.
  Evidence (PMID 19480389; Homo sapiens): IMPDH controls the gateway to guanine nucleotides, making it an "enzyme of consequence" for virtually every organism. The IMPDH-catalyzed conversion of IMP to XMP is the first committed and rate-limiting step in guanine nucleotide biosynthesis. XMP is subsequently converted to GMP by the action of GMP synthetase (GMPS).

IMPDH2 (Inosine-5'-monophosphate dehydrogenase 2) up-regulates the quantity of [this small molecule] by chemical modification.
  Evidence (PMID 19480389; Homo sapiens): IMPDH controls the gateway to guanine nucleotides, making it an "enzyme of consequence" for virtually every organism. The IMPDH-catalyzed conversion of IMP to XMP is the first committed and rate-limiting step in guanine nucleotide biosynthesis. XMP is subsequently converted to GMP by the action of GMP synthetase (GMPS).

IMP (small molecule) up-regulates the quantity of [this small molecule] as its precursor.
  Evidence (PMID 19480389; Homo sapiens): IMPDH controls the gateway to guanine nucleotides, making it an "enzyme of consequence" for virtually every organism. The IMPDH-catalyzed conversion of IMP to XMP is the first committed and rate-limiting step in guanine nucleotide biosynthesis. XMP is subsequently converted to GMP by the action of GMP synthetase (GMPS).
  Evidence (PMID 19480389; Homo sapiens): IMPDH controls the gateway to guanine nucleotides, making it an "enzyme of consequence" for virtually every organism. Humans and other mammals have two IMPDH genes, encoding hIMPDH1 and hIMPDH2. The IMPDH-catalyzed conversion of IMP to XMP is the first committed and rate-limiting step in guanine nucleotide biosynthesis. XMP is subsequently converted to GMP by the action of GMP synthetase (GMPS).

GMPS (GMP synthase [glutamine-hydrolyzing]) down-regulates the quantity of [this small molecule] by chemical modification.
  Evidence (PMID 6698284; Homo sapiens): The de novo synthesis of guanosine monophosphate (GMP) involves the oxidation of inosine monophosphate (IMP) to xanthosine monophosphate (XMP) followed by amination to GMP. This latter reaction is catalyzed by GMP synthetase. (XMP: I.-glutamine amidoligase (AMP) EC 6.3.5.2).

Regulated entity: 5'-xanthylic acid
Identifier: CHEBI:15652